CERS3 (Ceramide synthase 3, Q8IU89), Homo sapiens

Lipid metabolism enzyme curated in SwissLipids (SLP:000000259). Curated reactions: 4.

- octadecasphinganine + octacosanoyl-CoA => H+ + CoA + N-(octacosanoyl)-sphinganine [RHEA:36676]
- hexacosanoyl-CoA + octadecasphinganine => H+ + N-(hexacosanoyl)-sphinganine + CoA [RHEA:33352]
- tetracosanoyl-CoA + octadecasphinganine => H+ + N-(tetracosanoyl)-sphinganine + CoA [RHEA:33592]
- 4-hydroxysphinganine + octadecanoyl-CoA => CoA + H(+) + N-(octadecanoyl)-4-hydroxysphinganine [RHEA:64001]